PhomQ2, Monooxygenase, Oxidoreductase (MITE MITE0000482; uniprot A0A8J9RRY2, genpept BDA39150.1)

Organism: Phomopsis leptostromiformis
Cluster: phomopsin A, phomopsin B, phomopsin E (MIBiG BGC0001398)
Cofactors: Cu
Tyrosinase-like protein, also annotated as Oxidoreductase that oxidases/hydroxylates the tyrosine

Reaction 1: hydroxylation, oxidation. Hydroxylation of the tyrosine moiety
  CC[C@H](C)[C@H](NC(=O)[C@@H]1CCCN1C(=O)[C@@H](NC(=O)[C@@H](NC(=O)[C@@H](N)Cc1ccc(O)c(Cl)c1)C(C)C)[C@@H](C)CC)C(=O)N[C@@H](CC(=O)O)C(=O)O => CC[C@H](C)[C@H](NC(=O)[C@@H]1CCCN1C(=O)[C@@H](NC(=O)[C@@H](NC(=O)[C@@H](N)Cc1cc(O)c(O)c(Cl)c1)C(C)C)[C@@H](C)CC)C(=O)N[C@@H](CC(=O)O)C(=O)O (Hydroxylation of the tyrosine moiety)
  reaction SMARTS: [#6:1]-[#6:2]-[#6@@:3](-[#6@@:5](\[#6:42](-[#7:44]/[#6@:45](-[#6:50](-[#8:52])=[#8:51])-[#6:46]-[#6:47](-[#8:49])=[#8:48])=[#8:43])-[#7:6]-[#6:7](/[#6@:9]1-[#7:13](-[#6:14](/[#6@:16](-[#6@:38](-[#6:40]-[#6:41])/[#6:39])-[#7:17]-[#6:18](\[#6@:20](-[#6:35](-[#6:37])-[#6:36])-[#7:21]-[#6:22](-[#6@:24](-[#6:26]-[#6:27]2:[#6:34]:[#6:32](-[Cl:33]):[#6:30](-[#8:31]):[#6:29]:[#6:28]:2)\[#7:25])=[#8:23])=[#8:19])=[#8:15])-[#6:12]-[#6:11]-[#6:10]-1)=[#8:8])\[#6:4]>>[#6:1]-[#6:2]-[#6@@:3](-[#6@@:5](\[#6:42](-[#7:44]/[#6@:45](-[#6:50](-[#8:52])=[#8:51])-[#6:46]-[#6:47](-[#8:49])=[#8:48])=[#8:43])-[#7:6]-[#6:7](/[#6@:9]1-[#7:13](-[#6:14](/[#6@:16](-[#6@:38](-[#6:40]-[#6:41])/[#6:39])-[#7:17]-[#6:18](\[#6@:20](-[#6:35](-[#6:36])-[#6:37])-[#7:21]-[#6:22](-[#6@:24](-[#6:26]-[#6:27]2:[#6:34]:[#6:32](-[Cl:33]):[#6:30](-[#8:31]):[#6:29](-[#8]):[#6:28]:2)\[#7:25])=[#8:23])=[#8:19])=[#8:15])-[#6:12]-[#6:11]-[#6:10]-1)=[#8:8])\[#6:4]
  evidence: Knock-out studies; doi:10.1002/anie.202111076

References: doi:10.1002/anie.202111076